3alpha,7alpha-Dihydroxy-5beta-24-oxocholestanoyl-CoA
KEGG compound C05449

Properties
* Formula: C48H78N7O20P3S
* Exact mass: 1197.4235
* Mol weight: 1198.16

Reactions
* (24R,25R)-3alpha,7alpha,24-Trihydroxy-5beta-cholestanoyl-CoA + NAD+ <=> 3alpha,7alpha-Dihydroxy-5beta-24-oxocholestanoyl-CoA + NADH + H+ (R04810, EC 1.1.1.-)
* Propanoyl-CoA + Chenodeoxycholoyl-CoA <=> CoA + 3alpha,7alpha-Dihydroxy-5beta-24-oxocholestanoyl-CoA (R04811, EC 2.3.1.176)

Pathways
* Primary bile acid biosynthesis (map00120)
* Metabolic pathways (map01100)

Modules
* Bile acid biosynthesis, cholesterol => cholate/chenodeoxycholate (M00104)
* beta-Oxidation, peroxisome, tri/dihydroxycholestanoyl-CoA => choloyl/chenodeoxycholoyl-CoA (M00862)

Classification
* Lipids > ST  Sterol lipids > ST01 Sterols > ST0101 Cholesterol and derivatives
* Lipids > ST  Sterol lipids > ST04 Bile acids and derivatives > ST0403 C27 bile acids, alcohols, and derivatives

Cross-references
* PubChem: 7811
* ChEBI: 28533
* LIPIDMAPS: LMST01010219
* J-GLOBAL: J2.755.941G
